Reaction: taurocholate + Pectins = Pectin-taurocholic acid complex
Not balanced or not checked.
Compounds:
- taurocholate (MNXM1104296; chebi:36257), C26H44NO7S, charge -1, SMILES C[C@H](CCC(=O)NCCS(=O)(=O)[O-])[C@H]1CC[C@H]2[C@@H]3[C@H](O)C[C@@H]4C[C@H](O)CC[C@]4(C)[C@H]3C[C@H](O)[C@]12C
- Pectins (MNXM163549; biggM:pect), C6H8O6*2, charge 0, SMILES [*]O[C@@H]1[C@H](O)[C@@H](O)[C@@H]([*])O[C@@H]1C(=O)O
- Pectin-taurocholic acid complex (MNXM165066; biggM:pectintchol)

The same reaction in each source database:
- BiGG: Pectin-taurocholic acid complex = H+ + Taurocholic acid C26H45NO7S + Pectins

Names: Binding of pectins with taurocholate in the intestinal lumen, reducing serum cholsterol levels.

Source identifiers: BiGG PECTCHLe
MetaNetX MNXR102466
